Sphingolipid metabolism in Schizosaccharomyces pombe (strain 972 / ATCC 24843) (Fission yeast)

Class: Lipid metabolism

Member: PIGF/3-ketodihydrosphingosine reductase fusion protein, gene SPCC1450.15, UniProt Q9Y7P2, EC 1.1.1.102
  3-oxosphinganine + NADPH + H(+) => sphinganine + NADP(+) [RHEA:22640]
  Location: Endoplasmic reticulum membrane; Multi-pass membrane protein
  Evidence for the pathway: curator inference
Member: Inositol phosphosphingolipids phospholipase C, gene css1, UniProt O74369, EC 3.1.4.-
  Cofactors: Mg(2+)
  Location: Cell membrane; Multi-pass membrane protein. Endoplasmic reticulum membrane; Multi-pass membrane protein
  Function: Inositol phosphosphingolipids phospholipase essential for the coordination of cell wall formation. Responsible for the hydrolysis of the phosphosphingolipids (IPS), inositol phosphorylceramide (IPC), mannosylinositol phosphorylceramide (MIPC), and mannosyldiinositol phosphorylceramide (M(IP)2C).
Member: Sphingolipid delta(4)-desaturase, gene dsd1, UniProt O59715, EC 1.14.19.17
  an N-acylsphinganine + 2 Fe(II)-[cytochrome b5] + O2 + 2 H(+) = an N-acylsphing-4-enine + 2 Fe(III)-[cytochrome b5] + 2 H2O [RHEA:46544] PMID:12633877
  Location: Membrane; Multi-pass membrane protein
  Evidence for the pathway: curator inference (PMID:12633877)
Member: Serine palmitoyltransferase 1, gene lcb1, UniProt O59682, EC 2.3.1.50
  L-serine + hexadecanoyl-CoA + H(+) = 3-oxosphinganine + CO2 + CoA [RHEA:14761]
  Cofactors: pyridoxal 5'-phosphate
  Location: Cytoplasm. Endoplasmic reticulum. Membrane; Multi-pass membrane protein
  Function: Component of serine palmitoyltransferase (SPT), which catalyzes the committed step in the synthesis of sphingolipids, the condensation of serine with palmitoyl CoA to form the long chain base 3-ketosphinganine.
  Evidence for the pathway: by similarity
Member: Serine palmitoyltransferase 2, gene lcb2, UniProt Q09925, EC 2.3.1.50
  L-serine + hexadecanoyl-CoA + H(+) = 3-oxosphinganine + CO2 + CoA [RHEA:14761]
  Cofactors: pyridoxal 5'-phosphate
  Location: Cytoplasm. Endoplasmic reticulum. Membrane; Single-pass membrane protein
